Methylglyoxal degradation in Marinomonas sp. (strain MWYL1)

Class: Secondary metabolite metabolism

Sub-pathway: (R)-lactate from methylglyoxal
Step 2 of 2: Hydroxyacylglutathione hydrolase, gene gloB (Mmwyl1_1702), UniProt A6VVZ9, EC 3.1.2.6
  an S-(2-hydroxyacyl)glutathione + H2O = a 2-hydroxy carboxylate + glutathione + H(+) [RHEA:21864]
  Cofactors: Zn(2+)
  Function: Thiolesterase that catalyzes the hydrolysis of S-D-lactoyl-glutathione to form glutathione and D-lactic acid.
  Evidence for the pathway: by sequence model
